Pathway: AMP biosynthesis via salvage pathway
Organism: Frankia alni (strain DSM 45986 / CECT 9034 / ACN14a)

Class: Purine metabolism

Sub-pathway: AMP from adenine
Step 1 of 1: Adenine phosphoribosyltransferase, gene apt (FRAAL2146), UniProt Q0RNU1, EC 2.4.2.7
  AMP + diphosphate = 5-phospho-alpha-D-ribose 1-diphosphate + adenine [RHEA:16609]
  Location: Cytoplasm
  Function: Catalyzes a salvage reaction resulting in the formation of AMP, that is energically less costly than de novo synthesis.
  Evidence for the pathway: by sequence model
